Regulon: LexA regulon
Organism: Caulobacter sp. K31
Source: RegPrecise 3
Regulator type: Transcription factor
Regulation mode: repressor
Size: 13 genes in 10 operons
Method: comparative genomics reconstruction; positions are relative to the first gene's start codon
Biological process: SOS response
Effector: DNA damage
Regulator family: LexA
Regulator locus tag: Caul_2782
Regulog: LexA - Caulobacterales

Regulated operons:
Operon lhr-PF00149
  Site: AAACGGAACGGGAAC at -33 (score -0)
  lhr (Caul_1454): ATP-dependent RNA helicase, DEAD/DEAH family
  PF00149 (Caul_1453): Conserved hypothetical protein
Operon dnaE
  Sites: GAACAAAAGTGGAAT at -162 (score -0); GAACAAACAGGCAAC at -144 (score -0.5)
  dnaE (Caul_2808): DNA polymerase III alpha subunit (EC 2.7.7.7)
Operon PF01078
  Site: GTTCGTTTTTCGTTC at -79 (score 5.4)
  PF01078 (Caul_0179): ComM-related protein
Operon COG5529
  Site: GTTCTATCTTCGTTC at -53 (score 4.6)
  COG5529 (Caul_5071): Conserved hypothetical protein
Operon lexA
  Site: GTTTGCGGTTTGTTC at -38 (score 5.1)
  lexA (Caul_2782): SOS-response repressor and protease LexA (EC 3.4.21.88)
Operon uvrA
  Site: GTTCGCACCTTGTTC at -96 (score 5)
  uvrA (Caul_3697): Excinuclease ABC subunit A
Operon recA
  Site: GAACATGGAACAAAC at -111 (score 0.5)
  recA (Caul_1392): Recombinase A
Operon nth
  Site: GTTCTCGTTACGTTC at -31 (score 5.2)
  nth (Caul_1412): Endonuclease III (EC 4.2.99.18)
Operon PF06319
  Site: GAACAAAGCTGGAAC at -26 (score 1)
  PF06319 (Caul_4208): Conserved hypothetical protein
Operon imuA-imuB-dnaE2
  Site: GAACAAAAGTGGAAC at -40 (score 0.4)
  imuA (Caul_4463): Predicted RecA/RadA recombinase
  imuB (Caul_4462): DNA polymerase-like protein PA0670
  dnaE2 (Caul_4461): DNA polymerase III alpha subunit (EC 2.7.7.7)
